One subsystem of Ecoli-GEM, a genome-scale metabolic model of Escherichia coli str. K-12 substr. MG1655: 8 reactions and 2 genes.

reaction | equation | compartment | EC | gene rule | PMID
NADH hydratase | H2O + Nicotinamide adenine dinucleotide - reduced => (R)-NADHX | cytosol | - | gapA [b1779] (can also be spontaneous) | -
NADHX epimerase | Adenosine 5'-(3-{5-[(2S)-5-carbamoyl-2-hydroxy-3,4-dihydropyridin-1-yl]-5-deoxy-?-D-ribofuranosyl} dihydrogen diphosphate) <=> (R)-NADHX | cytosol | - | nnr [b4167] | -
NADH hydratase | H2O + Nicotinamide adenine dinucleotide - reduced => Adenosine 5'-(3-{5-[(2S)-5-carbamoyl-2-hydroxy-3,4-dihydropyridin-1-yl]-5-deoxy-?-D-ribofuranosyl} dihydrogen diphosphate) | cytosol | - | gapA [b1779] (can also be spontaneous) | -
NADHX dehydratase | ADP + Adenosine 5'-(3-{5-[(2S)-5-carbamoyl-2-hydroxy-3,4-dihydropyridin-1-yl]-5-deoxy-?-D-ribofuranosyl} dihydrogen diphosphate) => AMP + H+ + Nicotinamide adenine dinucleotide - reduced + Phosphate | cytosol | - | nnr [b4167] | -
NADPH hydratase | H2O + Nicotinamide adenine dinucleotide phosphate - reduced => (R)-NADPHX | cytosol | - | gapA [b1779] (can also be spontaneous) | -
NADPHX epimerase | (R)-NADPHX <=> (S)-NADPHX | cytosol | - | nnr [b4167] | -
NADPHX dehydratase | ADP + (S)-NADPHX => AMP + H+ + Nicotinamide adenine dinucleotide phosphate - reduced + Phosphate | cytosol | - | nnr [b4167] | -
NADPH hydratase | H2O + Nicotinamide adenine dinucleotide phosphate - reduced => (S)-NADPHX | cytosol | - | gapA [b1779] (can also be spontaneous) | -

Subsystem: Metabolite Repair